Pathway figure: Selective modulation of TLR4-activated inflammatory responses by altered iron homeostasis in mice
Paper: Selective modulation of TLR4-activated inflammatory responses by altered iron homeostasis in mice. Lijian Wang, et al. J Clin Invest. 2009 Nov 2;119(11):3322-3328. PMC2769199, F8
Text mining of the figure suggests these Homo sapiens genes: TLR2, TLR4, MAL, MYD88, TLR3, IRF3

Caption: Based on the effects of Hfe deficiency and iron chelation on responses to TLR2, TLR3, and TLR4 stimulation, low intracellular iron is likely to impair TLR4 signaling at a step in the TRAM/TRIF pathway proximal to TRIF. IRF3, IFN regulatory factor 3.
